The Self-assembled Peptide-bound Ni2+ Metallomacrocycle (SPNM) Family (TC 1.D.228)

Transporter Classification Database family. Class 1: Channels/Pores; subclass 1.D: Non-Ribosomally Synthesized Channels.

The Self-assembled Water-transporting Peptide-bound Ni2+ Metallomacrocycle (SWP-NM) Family Self-assembled peptide-bound Ni2+ metallomacrocycles, in which rim-peptide-bound units are connected to a central macrocycle obtained via condensation in the presence of Ni2+ ions have been constructed (Huang et al. 2023). Compound 1 (see below) achieves a single-channel permeability up to 107-108 water molecules/channel with insignificant ion transport at rates that are about one order of magnitude lower than those for aquaporins. Molecular simulations suggest that spongelike aggregates can form to generate transient cluster water pathways through the bilayer. Altogether, adaptive metallosupramolecular self-assembly is an efficient and simple way to construct selective channel superstructures (Huang et al. 2023).